MFS transporter, ACS family, L-galactonate transporter
KEGG ortholog K23016
Symbol: lgoT

Functional classification
- KEGG Orthology (KO) > Brite Hierarchies > Protein families: signaling and cellular processes > Transporters
- Transporters > Major facilitator superfamily (MFS) > Organic acid transporters > Anion:cation symporter (ACS) family

Genes in model organisms
- Escherichia coli K-12 MG1655: lgoT

Cross-references
- COG: COG2271
- TC: 2.A.1.14.33

References
- Reed JL et al. Systems approach to refining genome annotation. Proc Natl Acad Sci U S A 103:17480-4 (2006) PMID:17088549
